# SIVA1
Organism: Homo sapiens
Identifier: O15304
Protein name: Apoptosis regulatory protein Siva

Regulation collected from pathway and interaction resources:
- TP53 (Cellular tumor antigen p53) acts on SIVA1 [ACSN, BioGRID; PMID 15105421, 15989956, 19590512, 19960022, 25431847]
- ABL2 (Tyrosine-protein kinase ABL2) activates SIVA1 [HPRD, PhosphoNetworks, PhosphoPoint, PhosphoSite, SIGNOR, SPIKE, dbPTM, iPTMnet, phosphoELM; PMID 11278261, 20841568]
- TYK2 (Non-receptor tyrosine-protein kinase TYK2) acts on SIVA1 [Lit-BM-17, PhosphoSite, Sparser, iPTMnet; PMID 20727854]
- E2F1 (Transcription factor E2F1) induces transcription of SIVA1 [ExTRI, GEREDB, NTNU.Curated, TFactS, TRRUST, DoRothEA confidence D; PMID 15105421]
- EGR1 (Early growth response protein 1) induces transcription of SIVA1 [ExTRI, NTNU.Curated, PAZAR, DoRothEA confidence D; PMID 24451137]
- TP53 (Cellular tumor antigen p53) induces transcription of SIVA1 [ExTRI, GEREDB, KEGG, RegNetwork, TFactS, TRED, TRRUST, DoRothEA confidence A; PMID 15105421]
- hsa-miR-19a targets the mRNA of SIVA1 [miRTarBase; PMID 26367773]
- Phosphorylation at Tyr34 by ABL2 [KEA, PhosphoNetworks, PhosphoSite, SIGNOR, dbPTM, phosphoELM; PMID 11278261]
- Phosphorylation at Tyr53 by TYK2 [PhosphoSite, Sparser; PMID 20727854]
- Phosphorylation at Tyr162 by TYK2 [PhosphoSite]
- Binding partners, no direction known: CD27 [HINT, HPRD, IntAct, Lit-BM-17, SPIKE; PMID 16683188, 9177220]; FOXP3 [BioGRID, Lit-BM-17; PMID 21955384]; MEFV [InnateDB, Lit-BM-17; PMID 18330885]; PCNA [HINT, Lit-BM-17; PMID 24958773, 26496610, 21988832]; STMN1 [BioGRID, Lit-BM-17; PMID 26497317, 21768358]; XIAP [InnateDB, Lit-BM-17; PMID 19584092, 22343716]

Intercellular roles and location: intracellular